Transcription factor: GATA4 (GATA binding protein 4)
Species: Homo sapiens
Database: CollecTRI
Content: signed transcription factor to target gene interactions collected from curated and text-mined resources

Activated targets (48):
- SGCA (sarcoglycan alpha): Pavlidis2021; PMID 25091331
- CCNA2 (cyclin A2): ExTRI, GEREDB, NTNU curated; PMID 18591257
- HSD3B2 (hydroxy-delta-5-steroid dehydrogenase, 3 beta- and steroid delta-isomerase 2): GEREDB; PMID 15928316
- FGF3 (fibroblast growth factor 3): ExTRI, NTNU curated, TFactS; PMID 10358083, 15082719
- MUC2 (mucin 2, oligomeric mucus/gel-forming): ExTRI, NTNU curated, Pavlidis2021; PMID 15541382, 18336786
- NKX2-5 (NK2 homeobox 5): ExTRI, NTNU curated, Pavlidis2021; PMID 15843409, 23307821
- SI (sucrase-isomaltase): ExTRI, NTNU curated, TFactS, TRRUST; PMID 12060663, 22539995
- MAFK (MAF bZIP transcription factor K): TFactS
- CTNNA3 (catenin alpha 3): ExTRI, SIGNOR; PMID 15302915, 21598020
- VEGFA (vascular endothelial growth factor A): ExTRI, GEREDB; PMID 17975667, 19501129
- YY1 (YY1 transcription factor): GEREDB; PMID 16452489
- HHEX (hematopoietically expressed homeobox): ExTRI, GEREDB, Pavlidis2021; PMID 10767553
- SLC8A1 (solute carrier family 8 member A1): ExTRI, GEREDB, NTNU curated; PMID 10212268, 16966329
- HSPA5 (heat shock protein family A (Hsp70) member 5): ExTRI, NTNU curated, TFactS; PMID 16452489
- FGF10 (fibroblast growth factor 10): Pavlidis2021, TRRUST; PMID 22303449
- STAR (steroidogenic acute regulatory protein): ExTRI, TFactS, TRRUST; PMID 10364248, 11111087, 15059951, 18653717
- CPT1B (carnitine palmitoyltransferase 1B): GEREDB, TFactS; PMID 12611894
- CDKN2B (cyclin dependent kinase inhibitor 2B): ExTRI, GEREDB; PMID 19543315
- CYP2C9 (cytochrome P450 family 2 subfamily C member 9): ExTRI, Pavlidis2021; PMID 19995889
- IL5 (interleukin 5): CytReg, DoRothEA-A, ExTRI, HTRI, TRRUST; PMID 16373364, 7592673, 7791790, 9209438, 9234684
- DIO1 (iodothyronine deiodinase 1): ExTRI, NTNU curated; PMID 18426912
- MUC5B (mucin 5B, oligomeric mucus/gel-forming): ExTRI, NTNU curated; PMID 21126317
- CCND2 (cyclin D2): ExTRI, NTNU curated, TRRUST; PMID 18591257, 24416423
- NOS3 (nitric oxide synthase 3): DoRothEA-A, ExTRI, GEREDB, HTRI, TRRUST; PMID 14555463
- CDK4 (cyclin dependent kinase 4): ExTRI, NTNU curated; PMID 18591257
- FABP2 (fatty acid binding protein 2): TFactS, TRRUST; PMID 17290010, 22539995
- NPPB (natriuretic peptide B): ExTRI, NTNU curated, TRRUST; PMID 11279028, 11862325, 15464586
- ALPI (alkaline phosphatase, intestinal): TFactS; PMID 17290010
- CYP2C19 (cytochrome P450 family 2 subfamily C member 19): ExTRI, GEREDB, NTNU curated; PMID 20206639
- ADORA1 (adenosine A1 receptor): ExTRI, GEREDB, NTNU curated; PMID 10318839
- EDN1 (endothelin 1): ExTRI, GEREDB, NTNU curated; PMID 10788492, 11435416, 11739382, 12724418, 18252717, 19546173
- NPPA (natriuretic peptide A): ExTRI, GEREDB, NTNU curated, TFactS, TRRUST; PMID 10075728, 10330176, 11382775, 11994297, 14573514, 15542826, 16603706, 17584735, 19546173, 20384792, 20874724, 20931527 and 2 more
- HAMP (hepcidin antimicrobial peptide): ExTRI, SIGNOR, TRRUST; PMID 21609320
- MEF2C (myocyte enhancer factor 2C): ExTRI, NTNU curated, Pavlidis2021; PMID 15253934, 15843409
- ID2 (inhibitor of DNA binding 2): ExTRI, GEREDB, GOA, NTNU curated; PMID 17559079, 21330551
- CCND1 (cyclin D1): ExTRI, GOA, NTNU curated; PMID 23558708
- GIP (gastric inhibitory polypeptide): ExTRI, NTNU curated; PMID 12686473, 15486225, 18343025
- CLDN2 (claudin 2): ExTRI, GEREDB; PMID 15389642
- IAPP (islet amyloid polypeptide): TRRUST; PMID 17290010
- CYP17A1 (cytochrome P450 family 17 subfamily A member 1): DoRothEA-A, ExTRI, GEREDB, TRRUST; PMID 14988427, 18832096
- PPARGC1A (PPARG coactivator 1 alpha): ExTRI, GEREDB, NTNU curated; PMID 18974883, 24204964
- ACTA2 (actin alpha 2, smooth muscle): Pavlidis2021; PMID 12530967
- CLDN11 (claudin 11): Pavlidis2021; PMID 17226765
- ADA (adenosine deaminase): DoRothEA-A; PMID 15677472
- IL33 (interleukin 33): CytReg; PMID 28462382
- F10 (coagulation factor X): TFactS
- AMH (anti-Mullerian hormone): ExTRI, NTNU curated, TFactS, TRRUST; PMID 10446911, 10677509, 11097782, 11259267, 11518812, 12732652, 12907682, 15383177, 18445271, 21220346
- GNRH1 (gonadotropin releasing hormone 1): TFactS

Repressed targets (8):
- BCL2L11 (BCL2 like 11): GOA; PMID 25590961
- CEBPB (CCAAT enhancer binding protein beta): ExTRI, NTNU curated; PMID 18387357
- CEBPD (CCAAT enhancer binding protein delta): ExTRI, NTNU curated; PMID 18387357
- ERBB2 (erb-b2 receptor tyrosine kinase 2): DoRothEA-A, ExTRI, HTRI, TRRUST; PMID 19276186
- HDAC9 (histone deacetylase 9): TRRUST; PMID 18332107
- HDC (histidine decarboxylase): GEREDB, TFactS; PMID 18547288
- PTEN (phosphatase and tensin homolog): GOA; PMID 25590961
- TDO2 (tryptophan 2,3-dioxygenase): ExTRI, SIGNOR; PMID 19003156

Targets with no sign in the literature, counted as activated by default (84):
- ABCG8 (ATP binding cassette subfamily G member 8): ExTRI; PMID 17403900
- ACOT11 (acyl-CoA thioesterase 11): ExTRI; PMID 10318839
- ACOT13 (acyl-CoA thioesterase 13): ExTRI; PMID 15379890
- ADCYAP1 (adenylate cyclase activating polypeptide 1): ExTRI, NTNU curated; PMID 24018543
- AGTR1 (angiotensin II receptor type 1): ExTRI, GEREDB; PMID 10579051, 9207128
- ANKRD1 (ankyrin repeat domain 1): ExTRI, GEREDB; PMID 10477291, 12384280, 22532871
- APC (APC regulator of Wnt signaling pathway): ExTRI; PMID 17167178
- AR (androgen receptor): ExTRI; PMID 10318839
- ATP2A2 (ATPase sarcoplasmic/endoplasmic reticulum Ca2+ transporting 2): ExTRI; PMID 19294414
- BCL2 (BCL2 apoptosis regulator): ExTRI, GEREDB; PMID 16469847, 17098826, 18653721, 19602725
- BCL2L1 (BCL2 like 1): ExTRI, GEREDB; PMID 12468531, 15100413, 17272823
- BMP2 (bone morphogenetic protein 2): ExTRI; PMID 23632743, 24866243
- CALCA (calcitonin related polypeptide alpha): NTNU curated; PMID 11983708
- CD2 (CD2 molecule): ExTRI; PMID 22923619
- CD44 (CD44 molecule (IN blood group)): ExTRI; PMID 14666170, 15256532, 17207921, 17272823, 19053175, 9514155
- CISH (cytokine inducible SH2 containing protein): ExTRI; PMID 18577233
- CLDN1 (claudin 1): ExTRI; PMID 22719836
- COL1A2 (collagen type I alpha 2 chain): ExTRI; PMID 15982862
- CORIN (corin, serine peptidase): GEREDB; PMID 12154094
- CYP19A1 (cytochrome P450 family 19 subfamily A member 1): ExTRI; PMID 17227882, 22245270
- DIO2 (iodothyronine deiodinase 2): ExTRI; PMID 12775767
- DLL1 (delta like canonical Notch ligand 1): ExTRI, NTNU curated; PMID 24929016
- EDF1 (endothelial differentiation related factor 1): ExTRI; PMID 12729799
- EP300 (EP300 lysine acetyltransferase): ExTRI; PMID 21034749
- EPHX1 (epoxide hydrolase 1): ExTRI; PMID 14984931, 15150264, 23714182
- EPO (erythropoietin): ExTRI; PMID 21788913
- EPOR (erythropoietin receptor): ExTRI; PMID 21029371
- FABP1 (fatty acid binding protein 1): ExTRI; PMID 14715527
- FCGR2B (Fc gamma receptor IIb): TRRUST; PMID 15153544
- FCGR3B (Fc gamma receptor IIIb): TRRUST; PMID 15153544
- FGF2 (fibroblast growth factor 2): ExTRI; PMID 21108934
- FGFR1 (fibroblast growth factor receptor 1): ExTRI; PMID 19053175, 21379568
- FSHB (follicle stimulating hormone subunit beta): ExTRI; PMID 17227882
- FSHR (follicle stimulating hormone receptor): ExTRI; PMID 22434075
- GATA4 (GATA binding protein 4): ExTRI; PMID 10067876, 17098826, 17207921, 18387357, 18591257, 19276186, 20384792, 21059997, 21084315, 21376121, 22174950, 23239811
- GATA6 (GATA binding protein 6): ExTRI, GEREDB; PMID 14988427, 15659482, 18816845
- GCG (glucagon): ExTRI; PMID 15539431
- GJA5 (gap junction protein alpha 5): ExTRI, NTNU curated; PMID 15537493, 17050003
- HNF4A (hepatocyte nuclear factor 4 alpha): ExTRI; PMID 9832509
- HP (haptoglobin): ExTRI; PMID 18387357
- IGF1 (insulin like growth factor 1): ExTRI; PMID 15059951
- IGFBP5 (insulin like growth factor binding protein 5): ExTRI; PMID 20739664
- INHA (inhibin subunit alpha): ExTRI, NTNU curated; PMID 10067876, 12533404, 16720723
- JARID2 (jumonji and AT-rich interaction domain containing 2): ExTRI; PMID 21447557
- KDR (kinase insert domain receptor): ExTRI; PMID 21354132, 23284745
- KNG1 (kininogen 1): ExTRI; PMID 18387357
- KRT27 (keratin 27): ExTRI; PMID 19053175
- LHX9 (LIM homeobox 9): ExTRI; PMID 18577233
- LIPH (lipase H): ExTRI; PMID 11864602
- LRAT (lecithin retinol acyltransferase): ExTRI; PMID 18652909
- LRRC10 (leucine rich repeat containing 10): ExTRI, NTNU curated; PMID 21345312, 23751912
- ME3 (malic enzyme 3): ExTRI; PMID 19053175, 21379568
- MGMT (O-6-methylguanine-DNA methyltransferase): ExTRI; PMID 17167178
- MLC1 (modulator of VRAC current 1): ExTRI; PMID 8754853
- MMP2 (matrix metallopeptidase 2): ExTRI; PMID 14978031
- MPG (N-methylpurine DNA glycosylase): ExTRI; PMID 21464220
- MYH6 (myosin heavy chain 6): ExTRI; PMID 11994297, 15902305, 23284745, 8007990
- MYH7 (myosin heavy chain 7): ExTRI; PMID 10212267, 10998641
- MYOCD (myocardin): ExTRI; PMID 15367672
- MYOG (myogenin): ExTRI; PMID 22773876
- NANOG (Nanog homeobox): GEREDB; PMID 16923129
- NFYA (nuclear transcription factor Y subunit alpha): ExTRI; PMID 11154110
- NR2F2 (nuclear receptor subfamily 2 group F member 2): ExTRI; PMID 11382775
- PDGFRA (platelet derived growth factor receptor alpha): GEREDB; PMID 8552100
- PIAS1 (protein inhibitor of activated STAT 1): ExTRI; PMID 22539995
- PKD1 (polycystin 1, transient receptor potential channel interacting): ExTRI; PMID 21971046
- PPA1 (inorganic pyrophosphatase 1): ExTRI; PMID 18212046
- PPP1R9B (protein phosphatase 1 regulatory subunit 9B): ExTRI; PMID 21184844
- PRKD3 (protein kinase D3): ExTRI; PMID 21971046
- RASA1 (RAS p21 protein activator 1): ExTRI; PMID 17050003
- SERPINH1 (serpin family H member 1): ExTRI; PMID 7717974
- SFTPC (surfactant protein C): ExTRI; PMID 11733512
- SGPL1 (sphingosine-1-phosphate lyase 1): TRRUST; PMID 21184844
- SIRT1 (sirtuin 1): ExTRI; PMID 22773876
- SOX9 (SRY-box transcription factor 9): GEREDB; PMID 17540364
- SRY (sex determining region Y): ExTRI, GEREDB; PMID 18445271, 23102581
- SUMO1 (small ubiquitin like modifier 1): TRRUST; PMID 15337742
- TAL1 (TAL bHLH transcription factor 1, erythroid differentiation factor): ExTRI; PMID 22773876
- TBX6 (T-box transcription factor 6): ExTRI; PMID 17584735
- TIE1 (tyrosine kinase with immunoglobulin like and EGF like domains 1): ExTRI; PMID 18439490
- TNNI3 (troponin I3, cardiac type): GEREDB; PMID 9065755
- TNNT1 (troponin T1, slow skeletal type): GEREDB; PMID 19578715
- TP53 (tumor protein p53): ExTRI; PMID 21084315
- VCAM1 (vascular cell adhesion molecule 1): GEREDB; PMID 19627149
